Organism: Campylobacter jejuni subsp. jejuni serotype O:23/36 (strain 81-176)

Member: Ubiquinone/menaquinone biosynthesis C-methyltransferase UbiE, gene ubiE (CJJ81176_0346), UniProt A1VY43, EC 2.1.1.163, 2.1.1.201
  a 2-demethylmenaquinol + S-adenosyl-L-methionine = a menaquinol + S-adenosyl-L-homocysteine + H(+) [RHEA:42640]
  a 2-methoxy-6-(all-trans-polyprenyl)benzene-1,4-diol + S-adenosyl-L-methionine = a 5-methoxy-2-methyl-3-(all-trans-polyprenyl)benzene-1,4-diol + S-adenosyl-L-homocysteine + H(+) [RHEA:28286]
  Function: Methyltransferase required for the conversion of demethylmenaquinol (DMKH2) to menaquinol (MKH2) and the conversion of 2-polyprenyl-6-methoxy-1,4-benzoquinol (DDMQH2) to 2-polyprenyl-3-methyl-6-methoxy-1,4-benzoquinol (DMQH2).
  Evidence for the pathway: by sequence model

Pathway: ubiquinone biosynthesis (cofactor biosynthesis) in Campylobacter jejuni subsp. jejuni serotype O:23/36 (strain 81-176).
